Protein S100-B (gene S100B, UniProt P04271, HMDBP07977, locus 21q22.3); also called S-100 protein beta chain, S-100 protein subunit beta, S100 calcium-binding protein B

Organism: Homo sapiens
Location: Nucleus; Cytoplasm
General function: Involved in calcium ion binding
Specific function: Weakly binds calcium but binds zinc very tightly- distinct binding sites with different affinities exist for both ions on each monomer. Physiological concentrations of potassium ion antagonize the binding of both divalent cations, especially affecting high-affinity calcium-binding sites. Binds to and initiates the activation of STK38 by releasing autoinhibitory intramolecular interactions within the kinase. Interaction with AGER after myocardial infarction may play a role in myocyte apoptosis by activating ERK1/2 and p53/TP53 signaling
Domains: S_100 (PF01023)

Associated metabolites:
Calcium (PMID 17515952, 17536784, 17612632, 17624933); Olopatadine (PMID 11944917)

Gene Ontology:
Function: calcium ion binding; ion binding; binding; metal ion binding; cation binding

References:
PMID 15489334, PMID 10830953, PMID 2394738, PMID 4031854, PMID 6487634, PMID 9925766, PMID 9519411, PMID 12480931